DMSeP (cpd24036) in ModelSEED biochemistry

formula C5H10O2Se, charge 0, mass 181.0; SMILES C[Se+](C)CCC(=O)[O-]; InChIKey DBCGWLLKQUWQLH-UHFFFAOYSA-N

Synonyms: dimethylselenoniopropanoate; dimethylselenoniopropionate

MetaCyc CPD-13770

Formed in:
- 3-dimethylselenopropionaldehyde => DMSeP (rxn23139, EC 1.2.-.-)
- H2O + Acceptor + 3-dimethylselenopropionaldehyde <=> H+ + DMSeP + Donor-H2 (rxn44340, EC 1.2.-.-)
Consumed in:
- DMSeP <=> H+ + Acrylate + Dimethyl selenide (rxn23161, EC 4.-.-.-)